# ykkC-yxkD regulon

Organism: Burkholderia vietnamiensis G4
Source: RegPrecise 3
Regulator type: RNA regulatory element
Size: 7 genes in 2 operons
Method: comparative genomics reconstruction; positions are relative to the first gene's start codon

Regulated operons:
- uctB. Element: ATCTTAGGGTCGCTA... at -262 (score 73.7). Genes: uctB (Bcep1808_5575): Urea carboxylase-related ABC transporter, periplasmic ligand binding protein.
- amt1-amt2-ucaA-ucaB-uctP-uctA. Element: TTCAGGATCGCTAGG... at -192 (score 69.7). Genes: amt1 (Bcep1808_5576): Urea carboxylase-related aminomethyltransferase (EC 2.1.2.10); amt2 (Bcep1808_5577): Urea carboxylase-related aminomethyltransferase (EC 2.1.2.10); ucaA (Bcep1808_5578): Urea carboxylase (EC 6.3.4.6) # [Carbamoyl-phosphate synthase large chain (EC 6.3.5.5), ATP binding domain/Biotin carboxylase (EC 6.3.4.14)/Allophanate hydrolase 2 subunit 2 (EC 3.5.1.54)/Allophanate hydrolase 2 subunit 1 (EC 3.5.1.54)/Biotin carboxyl ...; ucaB (Bcep1808_5579): Allophanate hydrolase (EC 3.5.1.54); uctP (Bcep1808_5580): Urea carboxylase-related ABC transporter, inner membrane subunit; uctA (Bcep1808_5581): Urea carboxylase-related ABC transporter, ATPase protein.

Biological process: Multidrug resistance
Regulator family: RF00442
Regulog: ykkC-yxkD - Burkholderia
